urs-12-ene-3,28-diol (cpd32668) in ModelSEED biochemistry

formula C30H50O2, charge 0, mass 442.724; SMILES C[C@H]1[C@H](C)CC[C@]2(CO)CC[C@]3(C)C(=CC[C@@H]4[C@@]5(C)CC[C@H](O)C(C)(C)[C@@H]5CC[C@]43C)[C@H]12; InChIKey XUARCIYIVXVTAE-ZAPOICBTSA-N

Synonyms: urs-12-ene-3beta,28-diol; uvaol

MetaCyc CPD-14494

Formed in:
- O2 + alpha-Amyrin + Reduced flavin <=> H2O + H+ + Flavin + urs-12-ene-3,28-diol (rxn44866)
Consumed in:
- O2 + Reduced flavin + urs-12-ene-3,28-diol <=> 2 H2O + H+ + Flavin + ursolic aldehyde (rxn46766)